MIR802 (microRNA 802)
Signalling relations curated in SPIKE. Organism: Homo sapiens.

- Downstream: MIR802 inhibits (-) MECP2. Real-Time RT-PCR [Kuhn 2010, PMID 19897480]